Cops4 (MGI:MGI:1349414)
Organism: Mus musculus
Type: Gene Ontology causal activity model

Annotated activities:
- Cops4 has protein binding; input Cops6 [PMID 9707402]
- Cops4 has protein binding; input Cops8 [PMID 9707402]
- Cops4 has protein binding; input Cops5 [PMID 9707402]
- Cops4 has protein binding; input Cops2 [PMID 9707402]
- Cops4 has protein binding; input Gps1 [PMID 9707402]
- Cops4 has protein binding; input Cops3 [PMID 9707402]
Other statements:
- Cops4 (part of COP9 signalosome) [PMID 9707402]